PLANT_U-BOX_PROTEIN_(PUB)__CLASS_III
Arabidopsis thaliana, PlantGSEA

Plant U-box protein (PUB)  ,Class III

Collection: other

Genes (12):
AT3G49810, AT5G09800, AT5G37490, AT5G65920, CMPG1, CMPG2, PUB22, PUB23, PUB24, PUB25, PUB26, PUB29
